CRP (C-reactive protein)
Homo sapiens, CollecTRI2

Regulator class: other regulator or complex
Content: signed links from curated resources and from text mining of abstracts (ExTRI2); counts in brackets are statements of an increase or a decrease

Activated targets (3):
- LPL (lipoprotein lipase): SIGNOR (2 up, 0 down); PMID 18708524
- CXCL8 (C-X-C motif chemokine ligand 8): SIGNOR (2 up, 0 down); PMID 26961257
- CCL2 (C-C motif chemokine ligand 2): SIGNOR (2 up, 0 down); PMID 26961257

Repressed targets (1):
- GCH1 (GTP cyclohydrolase 1): SIGNOR (0 up, 3 down); PMID 17942113
